Caption: A schematic diagram of the regulation of inter-connected nutrient-sensing pathways by H2O2. (a) High nutrient levels activate the IIS and mTORC1 signaling, but inhibit AMPK activity. mTORC1 is activated downstream of the IIS, and negatively modulated by AMPK. All these pathways are modulated by post-translational cysteine oxidation of critical kinases and phosphatases. (b) The IIS pathway contains H2O2-sensing kinases insulin receptor and AKT, as well as H2O2-targeting phosphatases PTEN and PTP1B. (c) H2O2 suppresses mTORC1 kinase activity by modifying Cys1483 of mTOR. (d) AMPK can be oxidized at multiple cysteines in the α subunit, which differentially affects its kinase activity
Paper: An emerging role for cysteine-mediated redox signaling in aging. Jin Meng, et al. Redox Biol. 2025 Oct;86(NA). PMC12433492, F4
Pathway figure: Schematic diagram of the regulation of inter-connected nutrient-sensing pathways by H2O2
